Glycerophosphodiester phosphodiesterase 1 (gene GDE1, UniProt Q3T0T0, BMDBP00496)

Organism: Bos taurus
Type: enzyme
EC: 3.1.4.44, 3.1.4.-
General function: Energy production and conversion
Specific function: Has glycerophosphoinositol phosphodiesterase activity. Hydrolyzes lysoglycerophospholipids to produce lysophosphatidic acid (LPA) and the corresponding amines. Has little or no activity towards glycerophosphocholine. GDE1 activity can be modulated by G-protein signaling pathways (By similarity).

Reactions:
Citicoline => Glycerol 3-phosphate + Choline

Pathways:
Phospholipid Biosynthesis (SMP0087228)

Associated metabolites:
Glycerol 3-phosphate; Myoinositol; Magnesium